MNXR116151: procollagen-lysine 5-dioxygenase

Reaction: 2-oxoglutarate + O2 + a [procollagen]-L-lysine = CO2 + succinate + (5R)-5-hydroxy-L-lysine residue
Mass and charge balanced.
Compounds:
- 2-oxoglutarate (MNXM1368744; chebi:16810), C5H4O5, charge -2, SMILES O=C([O-])CCC(=O)C(=O)[O-]
- O2 (MNXM735438; chebi:15379), O2, charge 0, SMILES O=O
- a [procollagen]-L-lysine (MNXM93848; metacycM:PROCOLLAGEN-L-LYSINE), C6H13N2O*2, charge 1, SMILES [*]N[C@@H](CCCC[NH3+])C([*])=O
- CO2 (MNXM13; chebi:16526), CO2, charge 0, SMILES O=C=O
- succinate (MNXM25; chebi:30031), C4H4O4, charge -2, SMILES O=C([O-])CCC(=O)[O-]
- (5R)-5-hydroxy-L-lysine residue (MNXM730021; chebi:133442), C6H13N2O2*2, charge 1, SMILES [*]N[C@@H](CC[C@@H](O)C[NH3+])C([*])=O
EC numbers: 1.14.11.4 (procollagen-lysine 5-dioxygenase)

The same reaction in each source database:
- MetaCyc PROCOLLAGEN-LYSINE-5-DIOXYGENASE-RXN: a [procollagen]-L-lysine + dioxygen + 2-oxoglutarate => a [procollagen]-(5R)-5-hydroxy-L-lysine + CO2 + succinate
